One subsystem of Published model iAN840m, a genome-scale metabolic model of an organism that the file does not name: 32 reactions and 29 genes.
The model file names no subsystems; reactions are grouped by the subsystem or pathway that their identifiers have in BiGG, VMH, KEGG or MetaCyc, so a group may be only a fragment of its pathway.

1. 4 aminobutyrate transaminase, EC 2.6.1.19
   4 Aminobutanoate + 2 Oxoglutarate => L Glutamate + Succinic semialdehyde  (cytosol)
   Genes: goaG

2. N acetylglutamate synthase, EC 2.3.1.1
   Acetyl CoA + L Glutamate => N Acetyl L glutamate + CoA + H_H  (cytosol)
   Genes: argA

3. acetylglutamate_kinase, EC 2.7.2.8
   N Acetyl L glutamate + ATP_C10H12N5O13P3 => N Acetyl L glutamyl 5 phosphate + ADP_C10H12N5O10P2  (cytosol)
   Genes: argB

4. N acetyl g glutamyl phosphate reductase, EC 1.2.1.38
   N Acetyl L glutamate 5 semialdehyde + NADP+ + Phosphate_HO4P <=> N Acetyl L glutamyl 5 phosphate + H_H + Nicotinamide adenine dinucleotide phosphate reduced  (cytosol)
   Genes: argC

5. Adenosylmethionine_decarboxylase
   S Adenosyl L methionine + H_H <=> S Adenosylmethioninamine + CO2_CO2  (cytosol)
   Genes: speD

6. spermidine_synthase, EC 2.5.1.16
   S Adenosylmethioninamine + Putrescine_C4H14N2 => 5 Methylthioadenosine + H_H + Spermidine_C7H22N3  (cytosol)
   Genes: speE

7. methylthioadenosine_nucleosidase, EC 3.2.2.16, 3.2.2.9
   5 Methylthioadenosine + H2O_H2O => 5 Methylthio D ribose + Adenine_C5H5N5  (cytosol)
   Genes: mtn

8. arginine_decarboxylase, EC 4.1.1.19
   L Arginine + H_H => Agmatine_C5H16N4 + CO2_CO2  (cytosol)
   Genes: adiA or speA

9. Arginine_succinyltransferase, EC 2.3.1.109
   L Arginine + Succinyl CoA <=> CoA + H_H + N2 Succinyl L arginine  (cytosol)
   Genes: astA

10. L glutamate 5 semialdehyde dehydratase (spontaneous)
   L Glutamate 5 semialdehyde <=> 1 Pyrroline 5 carboxylate + H2O_H2O + H_H  (cytosol)

11. 1 pyrroline 5 carboxylate dehydrogenase, EC 1.2.1.88, 1.5.1.12
   1 Pyrroline 5 carboxylate + 2 H2O_H2O + NAD+ => L Glutamate + H_H + Nicotinamide adenine dinucleotide reduced  (cytosol)
   Genes: putA

12. acetylornithine_transaminase, EC 2.6.1.11
   N2 Acetyl L ornithine + 2 Oxoglutarate <=> N Acetyl L glutamate 5 semialdehyde + L Glutamate  (cytosol)
   Genes: YP0172

13. N acetylornithine deacetylase
   N Acetyl L glutamate 5 semialdehyde + H2O_H2O => Acetate_C2H3O2 + L Glutamate 5 semialdehyde  (cytosol)
   Genes: argE2

14. glutamate 5 semialdehyde dehydrogenase, EC 1.2.1.41
   L Glutamate 5 phosphate + H_H + Nicotinamide adenine dinucleotide phosphate reduced <=> L Glutamate 5 semialdehyde + NADP+ + Phosphate_HO4P  (cytosol)
   Genes: proA

15. ornithine_carbamoyltransferase, EC 2.1.3.3
   Carbamoyl phosphate + Ornithine_C5H13N2O2 <=> L Citrulline + H_H + Phosphate_HO4P  (cytosol)
   Genes: argI

16. argininosuccinate_synthase, EC 6.3.4.5
   L Aspartate + ATP_C10H12N5O13P3 + L Citrulline => AMP_C10H12N5O7P + N omega L Arginino succinate + H_H + Diphosphate_HO7P2  (cytosol)
   Genes: argG

17. argininosuccinate_lyase, EC 4.3.2.1
   N omega L Arginino succinate <=> L Arginine + Fumarate_C4H2O4  (cytosol)
   Genes: argH

18. Ornithine_Decarboxylase, EC 4.1.1.17
   H_H + Ornithine_C5H13N2O2 => CO2_CO2 + Putrescine_C4H14N2  (cytosol)
   Genes: speC

19. pyrroline 5 carboxylate reductase, EC 1.5.1.2
   1 Pyrroline 5 carboxylate + 2 H_H + Nicotinamide adenine dinucleotide phosphate reduced => NADP+ + L Proline  (cytosol)
   Genes: proC

20. Proline_dehydrogenase, EC 1.5.-.-, 1.5.99.8
   FAD + L Proline => 1 Pyrroline 5 carboxylate + FADH2 + H_H  (cytosol)
   Genes: putA

21. Succinylarginine_dihydrolase, EC 3.5.3.23
   2 H2O_H2O + 2 H_H + N2 Succinyl L arginine => CO2_CO2 + 2 Ammonium_H4N + N2 Succinyl L ornithine  (cytosol)
   Genes: astB

22. Succinylornithine_transaminase, EC 2.6.1.81
   2 Oxoglutarate + N2 Succinyl L ornithine <=> L Glutamate + N2 Succinyl L glutamate 5 semialdehyde  (cytosol)
   Genes: YP1707

23. glutamate 5 kinase, EC 2.7.2.11
   ATP_C10H12N5O13P3 + L Glutamate => ADP_C10H12N5O10P2 + L Glutamate 5 phosphate  (cytosol)
   Genes: proB

24. 2 keto 4 methylthiobutyrate transamination, EC 2.6.1.5, 2.6.1.57
   2 keto 4 methylthiobutyrate + L Glutamate => 2 Oxoglutarate + L Methionine  (cytosol)
   Genes: tyrB

25. Succinylglutamic semialdehyde dehydrogenase, EC 1.2.1.71
   H2O_H2O + NAD+ + N2 Succinyl L glutamate 5 semialdehyde <=> 2 H_H + Nicotinamide adenine dinucleotide reduced + N2 Succinyl L glutamate  (cytosol)
   Genes: astD

26. Succinylglutamate_desuccinylase, EC 3.5.1.96
   H2O_H2O + N2 Succinyl L glutamate => L Glutamate + Succinate_C4H4O4  (cytosol)
   Genes: YP1711

27. acetylornithine_deacetylase, EC 3.5.1.14, 3.5.1.16
   N2 Acetyl L ornithine + H2O_H2O => Acetate_C2H3O2 + Ornithine_C5H13N2O2  (cytosol)
   Genes: argE2

28. carbamoyl phosphate synthase (glutamine hydrolysing), EC 6.3.5.5
   2 ATP_C10H12N5O13P3 + L Glutamine + H2O_H2O + Bicarbonate_CHO3 => 2 ADP_C10H12N5O10P2 + Carbamoyl phosphate + L Glutamate + 2 H_H + Phosphate_HO4P  (cytosol)
   Genes: carA and carB

29. succinate semialdehyde dehydrogenase (NAD), EC 1.2.1.16, 1.2.1.24
   H2O_H2O + NAD+ + Succinic semialdehyde => 2 H_H + Nicotinamide adenine dinucleotide reduced + Succinate_C4H4O4  (cytosol)
   Genes: gabD1

30. succinate semialdehyde dehydrogenase (NADP), EC 1.2.1.16, 1.2.1.79
   H2O_H2O + NADP+ + Succinic semialdehyde => 2 H_H + Nicotinamide adenine dinucleotide phosphate reduced + Succinate_C4H4O4  (cytosol)
   Genes: gabD1

31. Spermidine_acetyltransferase, EC 2.3.1.57
   Acetyl CoA + Spermidine_C7H22N3 => N1 Acetylspermidine + CoA + H_H  (cytosol)
   Genes: speG

32. Spermidine acetyltransferase (N8), EC 2.3.1.57, 2.6.1.29
   Acetyl CoA + Spermidine_C7H22N3 => CoA + H_H + N8 Acetylspermidine  (cytosol)
   Genes: speG

Subsystem: Arginine and proline metabolism